# mmu-miR-295-3p

Organism: Mus musculus
Source: miRTarBase
Content: experimentally tested microRNA to target interactions; genes are those of the organism named

Repressed targets with strong evidence (1):
- Cdkn1a (cyclin dependent kinase inhibitor 1A): Luciferase reporter assay, qRT-PCR, Western blot (site CCTCAGACCTGAATAGCACTTT, ACCGTGGGTGTCAAAGCACTTA); PMID 18978791

Weak evidence from HITS-CLIP, PMID 21258322 (61):
- Gabpb2 (GA repeat binding protein, beta 2)
- Mtif2 (mitochondrial translational initiation factor 2)
- Nol10 (nucleolar protein 10)
- Stxbp4 (syntaxin binding protein 4)
- Ogdh (oxoglutarate (alpha-ketoglutarate) dehydrogenase (lipoamide))
- Hecw1 (HECT, C2 and WW domain containing E3 ubiquitin protein ligase 1)
- Elf1 (E74 like ETS transcription factor 1)
- Grm1 (glutamate receptor, metabotropic 1)
- Ercc4 (excision repair cross-complementing rodent repair deficiency, complementation group 4)
- Ppp2r3d (protein phosphatase 2 (formerly 2A), regulatory subunit B'', delta)
- Nav1 (neuron navigator 1)
- Zfp866 (zinc finger protein 866)
- Nucleolin (nucleolin multifunctional protein)
- Zfp882 (zinc finger protein 882)
- Asxl2 (ASXL transcriptional regulator 2)
- Magt1 (magnesium transporter 1)
- Diaph2 (diaphanous related formin 2)
- Adarb1 (adenosine deaminase, RNA-specific, B1)
- Il10rb (interleukin 10 receptor, beta)
- Emc8 (ER membrane protein complex subunit 8)
- Acat1 (acetyl-Coenzyme A acetyltransferase 1)
- Ubxn2a (UBX domain protein 2A)
- Mpv17 (MpV17 mitochondrial inner membrane protein)
- Mpp7 (membrane protein, palmitoylated 7 (MAGUK p55 subfamily member 7))
- Glrx2 (glutaredoxin 2)
- Hyal1 (hyaluronoglucosaminidase 1)
- Chic1 (cysteine-rich hydrophobic domain 1)
- Mau2 (MAU2 sister chromatid cohesion factor)
- Ybey (ybeY metallopeptidase)
- Tmlhe (trimethyllysine hydroxylase, epsilon)
- Tprkb (Tp53rk binding protein)
- Samd8 (sterile alpha motif domain containing 8)
- Luc7l2 (LUC7-like 2 (S. cerevisiae))
- Chek2 (checkpoint kinase 2)
- Dkc1 (dyskeratosis congenita 1, dyskerin)
- Abl2 (ABL proto-oncogene 2, non-receptor tyrosine kinase)
- Mc1r (melanocortin 1 receptor)
- H2-T3 (histocompatibility 2, T region locus 3)
- Chrnb4 (cholinergic receptor, nicotinic, beta polypeptide 4)
- Pwwp2a (PWWP domain containing 2A)
- Lpl (lipoprotein lipase)
- Camk4 (calcium/calmodulin-dependent protein kinase IV)
- Cxcl11 (chemokine (C-X-C motif) ligand 11)
- Tns4 (tensin 4)
- Usp45 (ubiquitin specific petidase 45)
- Cd300a (CD300A molecule)
- A830018L16Rik (RIKEN cDNA A830018L16 gene)
- Gad2 (glutamic acid decarboxylase 2)
- Zfp607b (zinc finger protein 607B)
- Anapc16 (anaphase promoting complex subunit 16)
- Npy1r (neuropeptide Y receptor Y1)
- Tmem245 (transmembrane protein 245)
- Cntn2 (contactin 2)
- Ddx11 (DEAD/H box helicase 11)
- Hpgds (hematopoietic prostaglandin D synthase)
- Trim56 (tripartite motif-containing 56)
- Fbxl3 (F-box and leucine-rich repeat protein 3)
- Slc6a2 (solute carrier family 6 (neurotransmitter transporter, noradrenalin), member 2)
- Kif5b (kinesin family member 5B)
- Glyctk (glycerate kinase)
- Ca5b (carbonic anhydrase 5B)

Weak evidence from HITS-CLIP, PMID 23142080 (2):
Fam168b, Galnt4

Weak evidence from HITS-CLIP, PMID 23597149 (2):
Mup13 Mup7

Weak evidence from HITS-CLIP, PMID 25083871 (4):
Zbtb41 Zfp568 Nfatc3 Myl6b
